A drug

Properties:
- Formula: C13H18Br2N2O. HCl
- Exact mass: 411.9553
- Mol weight: 414.56

Efficacy:
- Expectorant, Mucolytic

Name of this drug: Ambroxol hydrochloride (JAN)
KEGG drug D01479
Also called: Hustless (TN)

Classification:
- Anatomical Therapeutic Chemical (ATC) classification > R RESPIRATORY SYSTEM > R02 THROAT PREPARATIONS > R02A THROAT PREPARATIONS > R02AD Anesthetics, local > R02AD05 Ambroxol
- Anatomical Therapeutic Chemical (ATC) classification > R RESPIRATORY SYSTEM > R05 COUGH AND COLD PREPARATIONS > R05C EXPECTORANTS, EXCL. COMBINATIONS WITH COUGH SUPPRESSANTS > R05CB Mucolytics > R05CB06 Ambroxol
- Therapeutic category of drugs in Japan > 2  Agents affecting individual organs > 22  Respiratory organ agents > 223  Expectorants > 2239  Others
- Risk category of Japanese OTC drugs > Second-class OTC drugs > Inorganic and organic chemicals > Ambroxol
- Rx-to-OTC switch list in Japan [br08314.html]

Comment:
- Bromhexine derivative
- Therapeutic category: 2239
- ATC code: R02AD05 R05CB06
- Chemical structure group: DG01073
- Product (DG01073): D01479<JP>

Cross-references:
- CAS: 23828-92-4
- PubChem: 7848542
- ChEBI: 31198
- LigandBox: D01479
- NIKKAJI: J369.152G
